Pathway figure: The l-galactose pathway of ascorbate biosynthesis
Paper: The Ascorbate-glutathione-α-tocopherol Triad in Abiotic Stress Response. András Szarka, et al. Int J Mol Sci. 2012;13(4):4458-4483. PMC3344226, F1

Caption: The l-galactose pathway of ascorbate biosynthesis. The l-galactose pathway is the main pathway of ascorbate biosynthesis in plant cells. The phosphorylase reaction is the first committed step in the l-galactose pathway and thus VTC2 and VTC5 are good potential targets for the regulation of ascorbate synthesis. VTC2 (and VTC5) expression have a plateau at the beginning of the light cycle, consequently l-galactose phosphorylase activity rapidly increase on transfer to strong light conditions. Ascorbate supplementation decreased VTC2 expression in Arabidopsis plants, suggesting feedback inhibition at the transcriptional level. Hence GDP-l-galactose phosphorylase may have a major role in controlling ascorbate biosynthesis. Furthermore, the depletion of ascorbate in darkness linked to decreased transcript levels of GDP-d-mannose pyrophosphorylase, l-galactose-1-phosphate phosphatase and l-galactono-1,4-lactone dehydrogenase in the dark. The ascorbate-GSH cycle is also schematically depicted. Oxidations are symbolized by red arrows; reductions are symbolized by green arrows.
